Ortholog: tropinone reductase II
KEGG ortholog K05354
Symbol: TR2
EC: 1.1.1.236

## Reactions catalysed
- Tropinone + NADPH + H+ <=> Pseudotropine + NADP+ (R06734)

## Pathways
- Tropane, piperidine and pyridine alkaloid biosynthesis (map00960)
- Biosynthesis of secondary metabolites (map01110)

## Functional classification
- Enzymes > 1. Oxidoreductases > 1.1  Acting on the CH-OH group of donors > 1.1.1  With NAD+ or NADP+ as acceptor > 1.1.1.236  tropinone reductase II

## Cross-references
- GO: 0050358

## References
- Nakajima K et al. Two tropinone reductases with different stereospecificities are short-chain dehydrogenases evolved from a common ancestor. Proc Natl Acad Sci U S A 90:9591-5 (1993) PMID:8415746
- Keiner R et al. Molecular cloning, expression and characterization of tropinone reductase II, an enzyme of the SDR family in Solanum tuberosum (L.). Plant Mol Biol 48:299-308 (2002) doi:10.1023/A:1013315110746
